Pathway figure: Allosteric inhibition of MTHFR prevents futile SAM cycling and maintains nucleotide pools in one-carbon metabolism
Paper: Allosteric inhibition of MTHFR prevents futile SAM cycling and maintains nucleotide pools in one-carbon metabolism. Muskan Bhatia, et al. J Biol Chem. 2020 Nov 20;295(47):16037-16057. PMC7681022, F6

Caption: The impact of the deregulated MTHFR on amino acids, SAM, and GSH. A, relative intracellular levels of different intermediates in the methionine cycle and transsulfuration pathway positioned in the context of the sulfur amino acid pathway, from the S. cerevisiae (ABC2613) transformants with MET13_WT or MET13_R357A that were grown overnight in minimal medium with amino acid supplements and GSH. These were then reinoculated at 0.15 A600 in fresh SD medium without any sulfur source. Methionine was added to the transformants after 3 h of secondary inoculation, and the samples were collected for metabolite extraction at 0.5 and 1.0 OD. The graph here corresponds to the representative data set plotted using the average of four biological replicates along with ± S.D. values. Error bars indicate S.D. (n = 4). *, p < 0.05; **, p < 0.01; ***, p < 0.001. B, relative intracellular levels of the amino acid pools estimated from yeast transformants of MET13_WT or MET13_R357A in met13Δmet15Δ (ABC2613) that were grown overnight in minimal medium with amino acid supplements and GSH. These were then reinoculated at 0.15 A600 in fresh SD medium without any sulfur source. Methionine was added to the transformants after 3 h of secondary inoculation, and samples were collected in triplicate at 0.5 or 1.0 OD. The graph here corresponds to the representative data set of 1.0 OD cells plotted using the average of three biological replicates along with ± S.D. values. Error bars indicate S.D. (n = 3). *, p < 0.05; **, p < 0.01; ***, p < 0.001; NS, not significant.
